D-glucarate and D-galactarate degradation

Organism: Pseudomonas aeruginosa PAO1
Source: PAMDB

Proteins
Enolase (eno, PA3635); Phosphoenolpyruvate synthase (ppsA, PA1770)

Metabolites
Adenosine diphosphate; Coenzyme A; Phosphate; NADH; Carbon dioxide; Water; NADP; NADPH; Pyruvic acid; Phosphoenolpyruvic acid; 2-Phosphoglyceric acid; Tartronate semialdehyde; Adenosine monophosphate; Hydrogen Ion; Adenosine triphosphate; NAD; Glyceric acid; Acetyl-CoA